# Mycobacterium phage DnaB-like replicative helicase
KEGG ortholog K26928

Functional classification:
  KEGG Orthology (KO) > Not Included in Pathway or Brite > Unclassified: genetic information processing > Viral proteins
